Pathway: chlorophyll biosynthesis (light-independent)
Organism: Synechococcus sp. (strain CC9311)

Class: Porphyrin-containing compound metabolism

Member: Magnesium-protoporphyrin IX monomethyl ester [oxidative] cyclase, gene acsF (sync_1304), UniProt Q0IAL0, EC 1.14.13.81
  Mg-protoporphyrin IX 13-monomethyl ester + 3 NADPH + 3 O2 + 2 H(+) = 3,8-divinyl protochlorophyllide a + 3 NADP(+) + 5 H2O [RHEA:33235]
  Cofactors: Fe cation
  Function: Catalyzes the formation of the isocyclic ring in chlorophyll biosynthesis. Mediates the cyclase reaction, which results in the formation of divinylprotochlorophyllide (Pchlide) characteristic of all chlorophylls from magnesium-protoporphyrin IX 13-monomethyl ester (MgPMME).
  Evidence for the pathway: by sequence model
Member: Light-independent protochlorophyllide reductase subunit B, gene chlB (sync_1974), UniProt Q0I8P5, EC 1.3.7.7
  chlorophyllide a + oxidized 2[4Fe-4S]-[ferredoxin] + 2 ADP + 2 phosphate = protochlorophyllide a + reduced 2[4Fe-4S]-[ferredoxin] + 2 ATP + 2 H2O [RHEA:28202]
  Cofactors: [4Fe-4S] cluster
  Function: Component of the dark-operative protochlorophyllide reductase (DPOR) that uses Mg-ATP and reduced ferredoxin to reduce ring D of protochlorophyllide (Pchlide) to form chlorophyllide a (Chlide). This reaction is light-independent. The NB-protein (ChlN-ChlB) is the catalytic component of the complex.
  Evidence for the pathway: by sequence model
Member: Light-independent protochlorophyllide reductase iron-sulfur ATP-binding protein, gene chlL (sync_1975), UniProt Q0I8P4, EC 1.3.7.7
  chlorophyllide a + oxidized 2[4Fe-4S]-[ferredoxin] + 2 ADP + 2 phosphate = protochlorophyllide a + reduced 2[4Fe-4S]-[ferredoxin] + 2 ATP + 2 H2O [RHEA:28202]
  Cofactors: [4Fe-4S] cluster
  Function: Component of the dark-operative protochlorophyllide reductase (DPOR) that uses Mg-ATP and reduced ferredoxin to reduce ring D of protochlorophyllide (Pchlide) to form chlorophyllide a (Chlide). This reaction is light-independent. The L component serves as a unique electron donor to the NB-component of the complex, and binds Mg-ATP.
  Evidence for the pathway: by sequence model
Member: Light-independent protochlorophyllide reductase subunit N, gene chlN (sync_1973), UniProt Q0I8P6, EC 1.3.7.7
  chlorophyllide a + oxidized 2[4Fe-4S]-[ferredoxin] + 2 ADP + 2 phosphate = protochlorophyllide a + reduced 2[4Fe-4S]-[ferredoxin] + 2 ATP + 2 H2O [RHEA:28202]
  Cofactors: [4Fe-4S] cluster
  Function: Component of the dark-operative protochlorophyllide reductase (DPOR) that uses Mg-ATP and reduced ferredoxin to reduce ring D of protochlorophyllide (Pchlide) to form chlorophyllide a (Chlide). This reaction is light-independent. The NB-protein (ChlN-ChlB) is the catalytic component of the complex.
  Evidence for the pathway: by sequence model
